MNXR112624: R09187

Reaction: Nonaketamide monocyclic intermediate + 2 H2O = 18-Carbamoyl-9-hydroxy-3,5,7,11,13,15,17-octaoxo-octadecanoyl-[acp]
Not balanced or not checked.
Compounds:
- Nonaketamide monocyclic intermediate (MNXM12478; chebi:81644), C19H18NO8S*, charge 0, SMILES [*]SC(=O)CC(=O)CC(=O)CC1=CC=CC(O)=C1C(=O)CC(=O)CC(=O)CC(N)=O
- H2O (WATER; mnx:WATER), H2O, charge 0, SMILES [H]O[H]
- 18-Carbamoyl-9-hydroxy-3,5,7,11,13,15,17-octaoxo-octadecanoyl-[acp] (MNXM8351; chebi:31061), C19H22NO10S*, charge 0, SMILES [*]SC(=O)CC(=O)CC(=O)CC(=O)CC(O)CC(=O)CC(=O)CC(=O)CC(=O)CC(N)=O
EC numbers: 4.2.1.-

The same reaction in each source database:
- KEGG R09187: C-9 Reduced nonaketamide <=> Nonaketamide monocyclic intermediate + 2 H2O
- ModelSEED rxn16049 (R09187): 18-Carbamoyl-9-hydroxy-3,5,7,11,13,15,17-octaoxo-octadecanoyl-[acp] = 2 H2O + Nonaketamide monocyclic intermediate
